Main pathological pathway of Alzheimer’s disease and therapy methods, targeted to these mechanisms
Nano Carrier Drug Delivery Systems for the Treatment of Neuropsychiatric Disorders: Advantages and Limitations. Yana Zorkina, et al. Molecules. 2020 Nov;25(22):5294. PMC7697162, F2

The main pathological pathway of Alzheimer’s disease and therapy methods, targeted to these mechanisms. Ach—acetylcholine, AChE—acetylcholine esterase, ROS—reactive oxygen species, NMDA—N-methyl-D-aspartate.
